# Molidustat (USAN/INN)
KEGG drug D12122

## Properties
Formula: C13H14N8O2
Exact mass: 314.1240
Mol weight: 314.30

## Efficacy
Anti-anemic, Hypoxia inducible factor-prolyl hydroxylase (HIF-PH) inhibitor

## Targets
EGLN (HPH)

## Pathways of the targets
HIF-1 signaling pathway (hsa04066)

## Classification
Anatomical Therapeutic Chemical (ATC) classification > B BLOOD AND BLOOD FORMING ORGANS > B03 ANTIANEMIC PREPARATIONS > B03X OTHER ANTIANEMIC PREPARATIONS > B03XA Other antianemic preparations > B03XA09 Molidustat
Target-based classification of drugs > Enzymes > Oxidoreductases (EC1) > HIF hydroxylase > EGLN (HPH)

## Comment
Management of anemia associated with chronic kidney disease in cats
ATC code: B03XA09
Chemical structure group: DG03157
Product (DG03157): D11273<JP>

## Cross-references
CAS: 1154028-82-6
PubChem: 497620535
PDB-CCD: QEQ[PDBj]
